Organism: Orientia tsutsugamushi (strain Ikeda) (Rickettsia tsutsugamushi)

Member: Glycerol-3-phosphate dehydrogenase [NAD(P)+], gene gpsA (OTT_1001), UniProt B3CSW2, EC 1.1.1.94
  dihydroxyacetone phosphate + NADH + H(+) => sn-glycerol 3-phosphate + NAD(+) [RHEA:11092]
  dihydroxyacetone phosphate + NADPH + H(+) => sn-glycerol 3-phosphate + NADP(+) [RHEA:11096]
  Location: Cytoplasm
  Function: Catalyzes the reduction of the glycolytic intermediate dihydroxyacetone phosphate (DHAP) to sn-glycerol 3-phosphate (G3P), the key precursor for phospholipid synthesis.
  Evidence for the pathway: by sequence model

Pathway: glycerophospholipid metabolism (membrane lipid metabolism) in Orientia tsutsugamushi (strain Ikeda) (Rickettsia tsutsugamushi).
